Tetrahydrosarcinapterin
KEGG compound C18802
Also called: H4SPT; 5,6,7,8-Tetrahydrosarcinapterin

Properties
  Formula: C35H52N7O19P
  Exact mass: 905.3056
  Mol weight: 905.80

Reactions
  ATP + 5,6,7,8-Tetrahydromethanopterin + L-Glutamate <=> ADP + Orthophosphate + Tetrahydrosarcinapterin (R09594, EC 6.3.2.33)
  Acetyl-CoA + Tetrahydrosarcinapterin <=> CoA + 5-Methyl-H4SPT + CO (R10219)
  Methyl-Co(III) corrinoid protein + Tetrahydrosarcinapterin <=> Co(I) corrinoid protein + 5-Methyl-H4SPT (R10385, EC 2.1.1.245)
  5-Methyl-H4SPT + Coenzyme M + 2 Sodium cation(side 1) <=> Tetrahydrosarcinapterin + 2-(Methylthio)ethanesulfonate + 2 Sodium cation(side 2) (R12291, EC 7.2.1.4)

Pathways
  Methane metabolism (map00680)
  Folate biosynthesis (map00790)
  Metabolic pathways (map01100)
  Microbial metabolism in diverse environments (map01120)
  Carbon metabolism (map01200)
  Biosynthesis of cofactors (map01240)

Cross-references
  CAS: 137360-17-9
  PubChem: 124489476
  ChEBI: 59345
